Inhibition of TGFB-induced EMT in breast cancer cells by blocking the ERK/NFKB/Snail signaling
Enterolactone modulates the ERK/NF-κB/Snail signaling pathway in triple-negative breast cancer cell line MDA-MB-231 to revert the TGF-β-induced epithelial–mesenchymal transition. Aniket V. Mali, et al. Cancer Biol Med. 2018 May;15(2):137-156. PMC5994556, F8

Inhibition of TGF-β-induced EMT in MDA-MB-231 breast cancer cells by blocking the ERK/NF-κB/Snail signaling pathway in vitro.
